EC 1.14.11.65: [histone H3]-dimethyl-L-lysine9 demethylase (BRENDA) (part 4 of 5)
Reaction: a [histone H3]-N6,N6-dimethyl-L-lysine9 + 2 2-oxoglutarate + 2 O2 = a [histone H3]-L-lysine9 + 2 succinate + 2 formaldehyde + 2 CO2

Brasacchio, D.; Okabe, J.; Tikellis, C.; Balcerczyk, A.; George, P.; Baker, E.K.; Calkin, A.C.; Brownlee, M.; Cooper, M.E.; El-Osta, A. Hyperglycemia induces a dynamic cooperativity of histone methylase and demethylase enzymes associated with gene-activating epigenetic marks that coexist on the lysine tail (2009), Diabetes, 58, 1229-1236 .
Organisms: Homo sapiens, Mus musculus, Mus musculus C57BL/6
Protein: KDM1A (O60341) [Homo sapiens]; Kdm1a (Q6ZQ88) (male apolipoprotein knockout (apoE KO) mice) [Mus musculus, Mus musculus C57BL/6]
Natural substrates and products: [histone H3]-N6,N6-dimethyl-L-lysine 9 + 2-oxoglutarate + O2 -> [histone H3]-N6-methyl-L-lysine 9 + succinate + formaldehyde + CO2 [Homo sapiens, Mus musculus, Mus musculus C57BL/6]; [histone H3]-N6-methyl-L-lysine 9 + 2-oxoglutarate + O2 -> [histone H3]-L-lysine 9 + succinate + formaldehyde + CO2 [Homo sapiens, Mus musculus, Mus musculus C57BL/6]
Substrates and products: the bifunctional enzyme catalyzes the demethylation of H3K9me2/me1 and H3K4me2/me1 (EC 1.14.99.66) [Homo sapiens, Mus musculus, Mus musculus C57BL/6]
Function: transient hyperglycemia induces recruitment of LSD1 to gene regulation sites/promoters. Transient hyperglycemia causes a sustained reduction in both H3K9m2 and H3K9m3 on the NFkappaB-p65 promoter [Homo sapiens, Mus musculus]; physiological function (LSD1 is a nuclear amine oxidase that utilizes oxygen as an electron acceptor to reduce methylated lysine to form lysine. It demethylates H3K4m1 and H3K4m2, as well as H3K9m1 and H3K9m2 as a removal of the active methylation mark. LSD1 is associated with co-repressor complexes and promotes suppression or activation of gene expression, e.g. LSD1 might be associated to cooperative recruitment to the NFkappaB p65 site for activation in hyperglycemia) [Homo sapiens, Mus musculus]
Localisation: nucleus [Homo sapiens, Mus musculus]
Names used: LSD1 [Homo sapiens, Mus musculus]; see also for EC 1.14.99.66 [Homo sapiens, Mus musculus]

Tachibana, M.; Nozaki, M.; Takeda, N.; Shinkai, Y. Functional dynamics of H3K9 methylation during meiotic prophase progression (2007), EMBO J., 26, 3346-3359 .
Organisms: Mus musculus
Protein: Kdm3a (Q6PCM1)
Localisation: nucleus
Source tissue: female nuclei of pachytene as well as leptotene/zygotene oocytes lack JHDM2A signals; spermatocyte (pachytene spermatocytes, JHDM2A signals can be detected in nuclei until the diplotene stage but are weak or absent in round spermatids)
Names used: JHDM2A; Kdm3a

Leisegang, M.; Gu, L.; Preussner, J.; Guenther, S.; Hitzel, J.; Ratiu, C.; Weigert, A.; Chen, W.; Schwarz, E.; Looso, M.; Fork, C.; Brandes, R. The histone demethylase PHF8 facilitates alternative splicing of the histocompatibility antigen HLA-G (2019), FEBS Lett., 593, 487-498 .
Organisms: Homo sapiens
Protein: PHF8 (Q9UPP1)
Function: physiological function (PHF8 interacts with U1 spliceosomal proteins, such as SRPK1 and snRNP70. The histocompatibility antigen HLA-G is a target of PHF8. The inclusion of HLA-G intron 4, with concomitant RNA Polymerase II accumulation at this intron is controlled by PHF8 and H3K9. Soluble HLA-G is generated after PHF8 knockdown, which leads to reduced T-cell proliferation)
Localisation: nucleus
Source tissue: endothelial cell; HUVEC cell
Names used: PHF8

Loh, Y.; Zhang, W.; Chen, X.; George, J.; Ng, H. Jmjd1a and Jmjd2c histone H3 Lys 9 demethylases regulate self-renewal in embryonic stem cells (2007), Genes Dev., 21, 2545-2557 .
Organisms: Mus musculus
Protein: Kdm3a (Q6PCM1)
Natural substrates and products: [histone H3]-N6,N6-dimethyl-L-lysine 9 + 2-oxoglutarate + O2 -> [histone H3]-N6-methyl-L-lysine 9 + succinate + formaldehyde + CO2; [histone H3]-N6-methyl-L-lysine 9 + 2-oxoglutarate + O2 -> [histone H3]-L-lysine 9 + succinate + formaldehyde + CO2
Function: malfunction (Jmjd1a depletion leads to embryonic stem cell differentiation, which is accompanied by a reduction in the expression of embryonic stem cell-specific genes and an induction of lineage marker genes. The level of H3K9Me2, but not H3K9Me3, of total cell histone H3, is increased upon Jmjd1a knockdown. Knockdown of Jmjd1a does not appreciably affect Jmjd2c and vice versa); metabolism (expression of histone H3 Lys 9 demethylases Jmjd1a and Jmjd2c (EC 1.14.11.66) is positively correlated with the pluripotent state of ES and iPS cells. Jmjd1a and Jmjd2c regulate the global levels of H3K9Me2 and H3K9Me3, respectively); physiological function (Jmjd1a is involved in the reversal of H3K9Me2 of bulk chromatin in embryonic stem cells. Jmjd1a demethylates H3K9Me2 at the promoter regions of Tcl1, Tcfcp2l1, and Zfp57 and positively regulates the expression of these pluripotency-associated genes, detailed overview. The embryonic stem cell transcription circuitry is connected to chromatin modulation through H3K9 demethylation in pluripotent cells)
Expression: up-regulated (gene Jmjd1a is positively regulated by the ES cell transcription factor Oct4)
Localisation: chromatin; nucleus
Source tissue: embryonic stem cell (feeder-free E14 mouse ES cells)
Variants: construction of Jmjd1a knockout embryonic stem cells by RNAi assay, Jmjd1a depletion leads to embryonic stem cell differentiation, which is accompanied by a reduction in the expression of embryonic stem cell-specific genes and an induction of lineage marker genes. The same mutations that disrupt the in vitro Oct4/DNA interactions also abolish the enhancer activities. Knockdown of Jmjd1a does not appreciably affect Jmjd2c and vice versa
Cloning: gene KDM3A, cloning of the Jmjd1a intronic DNA containing the Oct4-binding sites upstream of or downstream from a luciferase reporter to test for enhancer activity, robust enhancer activity is observed when the constructs is transfected into ES cells, real-time PCR expression analysis
Names used: H3K9Me2 demethylase; histone H3 Lys 9 demethylase; JMJD1A; Kdm3a

Loh, Y.H.; Zhang, W.; Chen, X.; George, J.; Ng, H.H. Jmjd1a and Jmjd2c histone H3 Lys 9 demethylases regulate self-renewal in embryonic stem cells (2007), Genes Dev., 21, 254525-57 .
Organisms: Mus musculus
Protein: Kdm3a (Q6PCM1)
Function: physiological function (Jmjd1a depletion leads to embryonic stem cell differentiation, which is accompanied by a reduction in the expression of embryonic stem cell-specific genes and an induction of lineage marker genes. Jmjd1a demethylates H3K9Me2 at the promoter regions of Tcl1, Tcfcp2l1, and Zfp57 and positively regulates the expression of these pluripotency-associated genes)
Expression: up-regulated (expression is positively regulated by the embryonic stem cell transcription factor Oct4)
Localisation: nucleus
Source tissue: embryonic stem cell
Names used: JMJD1A

Tian, Z.; Yao, L.; Shen, Y.; Guo, X.; Duan, X. Histone H3K9 demethylase JMJD1A is a co-activator of erythropoietin expression under hypoxia (2019), Int. J. Biochem. Cell Biol., 109, 33-39 .
Organisms: Homo sapiens
Function: physiological function (JMJD1A is regulated by hypoxia-inducible factor HIF-2alpha in HepG2 cells under hypoxia. Knockdown or overexpression of JMJD1A can decrease or increase erythropoietin expression, respectively. JMJD1 A can interact with HIF-2alpha to form a coactivator complex, which binds to the hypoxia response elements of erythropoietin and increases erythropoietin expression by catalyzing demethylation of H3K9me2, a transcription suppression marker)
Localisation: nucleus
Source tissue: Hep-G2 cell

Goda, S.; Isagawa, T.; Chikaoka, Y.; Kawamura, T.; Aburatani, H. Control of histone H3 lysine 9 (H3K9) methylation state via cooperative two-step demethylation by jumonji domain containing 1A (JMJD1A) homodimer (2013), J. Biol. Chem., 288, 36948-36956 .
Organisms: Homo sapiens
Protein: KDM3A (Q9Y4C1)
Natural substrates and products: no activity with [histone H3]-N6,N6,N6-trimethyl-L-lysine9; [histone H3]-N6,N6-dimethyl-L-lysine9 + 2 2-oxoglutarate + 2 O2 -> [histone H3]-L-lysine9 + 2 succinate + 2 formaldehyde + 2 CO2 (overall reaction); [histone H3]-N6,N6-dimethyl-L-lysine9 + 2-oxoglutarate + O2 -> [histone H3]-N6-methyl-L-lysine9 + succinate + formaldehyde + CO2; [histone H3]-N6-methyl-L-lysine9 + 2-oxoglutarate + O2 -> [histone H3]-L-lysine9 + succinate + formaldehyde + CO2
Substrates and products: [histone H3]-N6,N6-dimethyl-L-lysine9 + 2 2-oxoglutarate + 2 O2 -> [histone H3]-L-lysine9 + 2 succinate + 2 formaldehyde + 2 CO2
KM: 0.095 mM for [histone H3]-N6-methyl-L-lysine9 (pH 8.0, 37°C); 0.0952 mM for [histone H3]-N6-methyl-L-lysine9 (at pH 8.0 and 37°C); 0.106 mM for [histone H3]-N6,N6-dimethyl-L-lysine9 (pH 8.0, 37°C); 0.1061 mM for [histone H3]-N6,N6-dimethyl-L-lysine9 (at pH 8.0 and 37°C)
kcat: 0.275 s-1 for [histone H3]-N6,N6-dimethyl-L-lysine9 (pH 8.0, 37°C); 0.275 s-1 for [histone H3]-N6,N6-dimethyl-L-lysine9 (at pH 8.0 and 37°C); 0.282 s-1 for [histone H3]-N6-methyl-L-lysine9 (pH 8.0, 37°C); 0.282 s-1 for [histone H3]-N6-methyl-L-lysine9 (at pH 8.0 and 37°C)
kcat/KM: 2.58 mM-1 s-1 for [histone H3]-N6,N6-dimethyl-L-lysine9 (pH 8.0, 37°C); 2.58 mM-1 s-1 for [histone H3]-N6,N6-dimethyl-L-lysine9 (at pH 8.0 and 37°C); 2.97 mM-1 s-1 for [histone H3]-N6-methyl-L-lysine9 (pH 8.0, 37°C); 2.97 mM-1 s-1 for [histone H3]-N6-methyl-L-lysine9 (at pH 8.0 and 37°C)
Function: physiological function (JMJD1A forms a homodimer through its catalytic domains, bringing the two active sites close together. Increasing the concentration of JMJD1A facilitates efficient production of unmethylated product from dimethyl-H3K9 and decreases the release of the monomethylated intermediate. Substituting one of the two active sites with an inactive mutant results in a significant reduction of the demethylation rate without changing the affinity to the intermediate. A substrate channeling model is described for the efficient conversion of dimethylated H3K9 into the unmethylated state)
Localisation: nucleus
Source tissue: HEK-293T cell
Variants: H1120Y (inactive); H1120Y (loss of enzymatic activity)
Subunits: dimer (2 * 150000, calculated from sequence); homodimer (2 * 150000, SDS-PAGE); two active sites of a JMJD1A dimer are required for effective demethylation
Molecular weight: 300000 Da (gel filtration); 300000 Da (PAGE)
Cloning: expression in HEK293T cell
Purification: Streptactin-Sepharose column chromatography and FLAG M2-agarose column chromatography
Names used: JMJD1A; JMJD1A (Jumonji domain containing 1A, gene name)

Liang, Y.; Vogel, J.; Narayanan, A.; Peng, H.; Kristie, T. Inhibition of the histone demethylase LSD1 blocks alpha-herpesvirus lytic replication and reactivation from latency (2009), Nat. Med., 15, 1312-1317 .
Organisms: Homo sapiens
Protein: KDM1A (O60341)
Natural substrates and products: [histone H3]-N6,N6-dimethyl-L-lysine 9 + 2-oxoglutarate + O2 -> [histone H3]-N6-methyl-L-lysine 9 + succinate + formaldehyde + CO2; [histone H3]-N6-methyl-L-lysine 9 + 2-oxoglutarate + O2 -> [histone H3]-L-lysine 9 + succinate + formaldehyde + CO2
Substrates and products: the bifunctional enzyme catalyzes the demethylation of H3K9me2/me1 and H3K4me2/me1 (EC 1.14.99.66). As LSD1 can demethylate both H3K4 and H3K9, the coupling of this protein in the HCF-1-Set1 or MLL methyltransferase complex may enhance H3K9 demethylation or preferentially target it to this substrate, although additional histone modifications and modification activities may also contribute to the H3K4 or H3K9 recognition and specificity
Inhibitors (-): HCF-1 (a component of the Set1 and MLL1 histone H3 Lys4 methyltransferase complexes, which coordinates modulation of repressive H3 Lys9 methylation levels with addition of activating H3 Lys4 trimethylation marks); depletion of LSD1 or inhibition of its activity with monoamine oxidase inhibitors (MAOIs) results in the accumulation of repressive chromatin and a block to viral gene expression
Function: malfunction (depletion of LSD1 or inhibition of its activity with monoamine oxidase inhibitors (MAOIs) results in the accumulation of repressive chromatin and a block to viral gene expression. HCF-1 depletion resulted in a concomitant decrease in the recruitment of LSD1); physiological function (infection by the alpha-herpesviruses Herpes simplex virus and Varicella zoster virus results in the rapid accumulation of chromatin bearing repressive histone H3 Lys9 methylation. To enable expression of viral immediate early (IE) genes, both viruses use the cellular transcriptional coactivator host cell factor-1, HCF-1, to recruit the lysine-specific demethylase-1, LSD1, to the viral immediate early promoters. LSD1 has a role in viral IE62-mediated activation, LSD1 is crucial for IE gene expression during viral infection, HCF-1-LSD1 complex is essential for alpha-herpesvirus IE gene transcription. Reversible methylation of histone tails serves as either a positive signal recognized by transcriptional assemblies or a negative signal that result in repression. The H3K9 demethylase activity of LSD1 is crucial for nuclear hormone receptor-dependent transcription and cell fate determination, and LSD1 is crucial for viral activator-mediated transcription of herpes simplex virus and varicella zoster virus IE model promoters. As LSD1 can demethylate both H3K4 and H3K9, the coupling of this protein in the HCF-1-Set1 or MLL methyltransferase complex may enhance H3K9 demethylation or preferentially target it to this substrate, although additional histone modifications and modification activities may also contribute to the H3K4 or H3K9 recognition and specificity)
Localisation: nucleus
Names used: LSD1; see also for EC 1.14.99.66

Tateishi, K.; Okada, Y.; Kallin, E.; Zhang, Y. Role of Jhdm2a in regulating metabolic gene expression and obesity resistance (2009), Nature, 458, 757-761 .
Organisms: Mus musculus
Protein: Kdm3a (Q6PCM1)
Function: physiological function (Jhdm2a is critically important in regulating the expression of metabolic genes. The loss of Jhdm2a function results in obesity and hyperlipidemia in mice. The loss of Jhdm2a function disrupts beta-adrenergic-stimulated glycerol release and oxygen consumption in brown fat, and decreases fat oxidation and glycerol release in skeletal muscles. Jhdm2a directly regulates peroxisome proliferator-activated receptor alpha (Ppara) and Ucp1 expression. beta-Adrenergic activation-induced binding of Jhdm2a to the PPAR responsive element (PPRE) of the Ucp1 gene decreases levels of H3K9me2 (dimethylation of lysine 9 of histone H3) at the PPRE)
Expression: up-regulated (Jhdm2a expression is induced by beta-adrenergic stimulation)
Source tissue: adipose tissue; liver; muscle
Names used: JHDM2A

Qi, H.; Sarkissian, M.; Hu, G.; Wang, Z.; Bhattacharjee, A.; Gordon, D.; Gonzales, M.; Lan, F.; Ongusaha, P.; Huarte, M.; Yaghi, N.; Lim, H.; Garcia, B.; Brizuela, L.; Zhao, K.; Roberts, T.; Shi, Y. Histone H4K20/H3K9 demethylase PHF8 regulates zebrafish brain and craniofacial development (2010), Nature, 466, 503-507 .
Organisms: Danio rerio, Homo sapiens
Protein: phf8 (P0CH95) [Danio rerio]; PHF8 (Q9UPP1) [Homo sapiens]
Substrates and products: a [histone H3]-N6,N6-dimethyl-L-lysine9 + 2-oxoglutarate + O2 -> a [histone H3]-N6-methyl-L-lysine9 + succinate + formaldehyde + CO2 [Homo sapiens, Danio rerio]; a [histone H3]-N6-methyl-L-lysine9 + 2-oxoglutarate + O2 -> a [histone H3]-L-lysine9 + succinate + formaldehyde + CO2 [Homo sapiens, Danio rerio]; enzyme acts additionally as mono-methyl histone H4 lysine 20 demethylase [Homo sapiens, Danio rerio]
Function: physiological function (PHF8 over-expression in U2OS but not HeLa cells results in a significant reduction of H3K9me2 level and only a slight reduction of the global level of H4K20me1) [Homo sapiens]; physiological function (PHF8 regulates cell survival in the zebrafish developing brain and jaw development. In a model PHF8 regulates zebrafish neuronal cell survival and jaw development in part by directly regulating the expression of the homeodomain transcription factor MSX1/MSXB) [Danio rerio]
Localisation: nucleus [Homo sapiens]
Source tissue: HeLa cell [Homo sapiens]; jaw [Danio rerio]; neuron [Danio rerio]; U2-OS cell [Homo sapiens]
Variants: F279S (mutation identified in patients with X-linked mental retardation. abolishes catalytic activity) [Homo sapiens]
Names used: histone lysine demethylase [Danio rerio]; PHF8 [Homo sapiens, Danio rerio]

Liu, W.; Tanasa, B.; Tyurina, O.; Zhou, T.; Gassmann, R.; Liu, W.; Ohgi, K.; Benner, C.; Garcia-Bassets, I.; Aggarwal, A.; Desai, A.; Dorrestein, P.; Glass, C.; Rosenfeld, M. PHF8 mediates histone H4 lysine 20 demethylation events involved in cell cycle progression (2010), Nature, 466, 508-512 .
Organisms: Homo sapiens
Protein: PHF8 (Q9UPP1)
Substrates and products: a [histone H3]-N6,N6-dimethyl-L-lysine9 + 2-oxoglutarate + O2 -> a [histone H3]-N6-methyl-L-lysine9 + succinate + formaldehyde + CO2; a [histone H3]-N6-methyl-L-lysine9 + 2-oxoglutarate + O2 -> a [histone H3]-L-lysine9 + succinate + formaldehyde + CO2; enzyme acts additionally as mono-methyl histone H4 lysine 20 demethylase
Function: physiological function (PHF8 is recruited to promoters by its PHD domain based on interaction with H3K4me2/3 and controls G1-S transition in conjunction with E2F1, HCF-1 and SET1A, at least in part, by removing the repressive H4K20me1 mark from a subset of E2F1-regulated gene promoters. Phosphorylation-dependent PHF8 dismissal from chromatin in prophase is required for the accumulation of H4K20me1 during early mitosis)
Localisation: nucleus
Source tissue: HEK-293T cell

Fan, L.; Peng, G.; Sahgal, N.; Fazli, L.; Gleave, M.; Zhang, Y.; Hussain, A.; Qi, J. Regulation of c-Myc expression by the histone demethylase JMJD1A is essential for prostate cancer cell growth and survival (2015), Oncogene, 35, 2441-2452 .
Organisms: Homo sapiens
Protein: KDM3A (Q9Y4C1)
Function: physiological function (JMJD1A knockdown in prostate cancer cells antagonizes their proliferation and survival. JMJD1A-dependent genes function in cellular growth, proliferation and survival, JMJD1A enhances c-Myc transcriptional activity by upregulating c-Myc expression levels. JMJD1A activity promotes recruitment of androgen receptor (AR) to the c-Myc gene enhancer and induces H3K9 demethylation, increasing AR-dependent transcription of c-Myc mRNA. JMJD1A regulates c-Myc stability, likely by inhibiting HUWE1. JMJD1A binds to HUWE1, attenuates HUWE1-dependent ubiquitination and subsequent degradation of c-Myc, increasing c-Myc protein levels)
Source tissue: CWR22-Rv1 cell; DU-145 cell; LNCaP cell; PC-3 cell; prostate gland
Names used: JMJD1A

Opel, M.; Lando, D.; Bonilla, C.; Trewick, S.C.; Boukaba, A.; Walfridsson, J.; Cauwood, J.; Werler, P.J.; Carr, A.M.; Kouzarides, T.; Murzina, N.V.; Allshire, R.C.; Ekwall, K.; Laue, E.D. Genome-wide studies of histone demethylation catalysed by the fission yeast homologues of mammalian LSD1 (2007), PLoS ONE, 2, e386 .
Organisms: Schizosaccharomyces pombe, Schizosaccharomyces pombe 972, Schizosaccharomyces pombe ATCC 24843
Protein: lsd2 (Q10135), lsd1 (Q9Y802) [Schizosaccharomyces pombe]; lsd1 (Q9Y802) [Schizosaccharomyces pombe 972, Schizosaccharomyces pombe ATCC 24843]
Natural substrates and products: [histone H3]-N6,N6-dimethyl-L-lysine 9 + 2-oxoglutarate + O2 -> [histone H3]-N6-methyl-L-lysine 9 + succinate + formaldehyde + CO2 [Schizosaccharomyces pombe, Schizosaccharomyces pombe ATCC 24843, Schizosaccharomyces pombe 972]; [histone H3]-N6-methyl-L-lysine 9 + 2-oxoglutarate + O2 -> [histone H3]-L-lysine 9 + succinate + formaldehyde + CO2 [Schizosaccharomyces pombe, Schizosaccharomyces pombe ATCC 24843, Schizosaccharomyces pombe 972]
Substrates and products: lack of in-vitro H3K4 demethylase activity of the Swm1/2 complex [Schizosaccharomyces pombe, Schizosaccharomyces pombe ATCC 24843, Schizosaccharomyces pombe 972]; [histone H3]-N6,N6-dimethyl-L-lysine 9 + 2-oxoglutarate + O2 -> [histone H3]-N6-methyl-L-lysine 9 + succinate + formaldehyde + CO2 (substrates are calf thymus bulk histones, chicken poly-nucleosomes, calf thymus histone H3, or recombinant Xenopus laevis H3) [Schizosaccharomyces pombe, Schizosaccharomyces pombe ATCC 24843, Schizosaccharomyces pombe 972]; [histone H3]-N6-methyl-L-lysine 9 + 2-oxoglutarate + O2 -> [histone H3]-L-lysine 9 + succinate + formaldehyde + CO2 (substrates are calf thymus bulk histones, chicken poly-nucleosomes, calf thymus histone H3, or recombinant Xenopus laevis H3) [Schizosaccharomyces pombe, Schizosaccharomyces pombe ATCC 24843, Schizosaccharomyces pombe 972]
Function: malfunction (genome-wide changes in patterns of histone methylation are correlated with gene expression upon deletion of the swm1+ gene. In vivo, loss of Swm1 increases the global levels of both H3K9me2 and H3K4me2. A significant accumulation of H3K4me2 is observed at genes that are up-regulated in a swm1 deletion strain. In addition, H3K9me2 accumulates at some genes known to be direct Swm1/2 targets that are down-regulated in the swm1DELTA strain. The lack of in-vitro H3K4 demethylase activity of the Swm1/2 complex, suggests that the increased H3K4me2 levels results from either increased H3K4 methylation via Set1, or the incorporation of H3K4 methylated histones during transcription) [Schizosaccharomyces pombe]; malfunction (in vivo, loss of Swm1 increases the global levels of both H3K9me2 and H3K4me2. A significant accumulation of H3K4me2 is observed at genes that are up-regulated in a swm1 deletion strain. In addition, H3K9me2 accumulates at some genes known to be direct Swm1/2 targets that are down-regulated in the swm1DELTA strain) [Schizosaccharomyces pombe]; metabolism (genetic exist links between lysine-specific demethylases, the histone deacetylase Clr6, and the chromatin remodeller Hrp1. Complex interactions between histone demethylase, deacetylase and chromatin remodelling activities in the regulation of gene expression) [Schizosaccharomyces pombe]; physiological function (fission yeast proteins Swm1 and Swm2 (after SWIRM1 and SWIRM2), associate together in a complex. This complex specifically demethylates lysine 9 in histone H3 (H3K9) and both up- and down-regulates expression of different groups of genes.Lack of in-vitro H3K4 demethylase activity of the Swm1/2 complex suggesting that the increased H3K4me2 levels results from either increased H3K4 methylation via Set1, or the incorporation of H3K4 methylated histones during transcription) [Schizosaccharomyces pombe]; physiological function (Swm1 and Swm2 (after SWIRM1 and SWIRM2), associate together in a complex. This complex specifically demethylates lysine 9 in histone H3 (H3K9) and both up- and down-regulates expression of different groups of genes. In vitro, bacterially expressed Swm1 also possesses lysine 9 demethylase activity) [Schizosaccharomyces pombe]
Localisation: chromatin [Schizosaccharomyces pombe]; nucleosome [Schizosaccharomyces pombe]
Variants: deletion of the swm1+ gene alters the expression patterns of several genes, overview [Schizosaccharomyces pombe]
Subunits: domain structure, overview [Schizosaccharomyces pombe]
pH optimum: 8 (assay at) [Schizosaccharomyces pombe]
Temperature optimum: 37 °C (assay at) [Schizosaccharomyces pombe]
Cloning: gene lsd1, recombinant expression of GST-tagged Smw1 in Escherichia coli strain Rosetta, recombinant expression of TAP-tagged Swm1 in Schizosaccharomyces pombe [Schizosaccharomyces pombe]; gene lsd2, recombinant expression of TAP-tagged Swm2 in Schizosaccharomyces pombe [Schizosaccharomyces pombe]
Purification: recombinant GST-tagged Smw1 from Escherichia coli strain Rosetta by glutathione affinity chromatography [Schizosaccharomyces pombe]
Names used: LSD1 [Schizosaccharomyces pombe]; LSD2 [Schizosaccharomyces pombe]; lysine-specific histone demethylase 1 [Schizosaccharomyces pombe]; lysine-specific histone demethylase 2 [Schizosaccharomyces pombe]; SPAC23E2.02 (locus name) [Schizosaccharomyces pombe]; SPBC146.09c (locus name) [Schizosaccharomyces pombe]; SWIRM1 [Schizosaccharomyces pombe]; SWIRM2 [Schizosaccharomyces pombe]; Swm1 [Schizosaccharomyces pombe]; Swm1/2 complex [Schizosaccharomyces pombe]; Swm2 [Schizosaccharomyces pombe]

Zhu, Q.; Liu, C.; Ge, Z.; Fang, X.; Zhang, X.; Straat, K.; Bjoerkholm, M.; Xu, D. Lysine-specific demethylase 1 (LSD1) is required for the transcriptional repression of the telomerase reverse transcriptase (hTERT) gene (2008), PLoS ONE, 3, e1446 .
Organisms: Homo sapiens
Protein: KDM1A (O60341)
Natural substrates and products: [histone H3]-N6,N6-dimethyl-L-lysine 9 + 2-oxoglutarate + O2 -> [histone H3]-N6-methyl-L-lysine 9 + succinate + formaldehyde + CO2; [histone H3]-N6-methyl-L-lysine 9 + 2-oxoglutarate + O2 -> [histone H3]-L-lysine 9 + succinate + formaldehyde + CO2
Substrates and products: the bifunctional enzyme catalyzes the demethylation of H3K9me2/me1 and H3K4me2/me1 (EC 1.14.99.66)
Inhibitors (-): tranylcypromine (an amino oxidase inhibitor, upregulates hTERT expression and telomerase activity concomitant with elevated H3K4me2 levels and H3 acetylation at the hTERT proximal promoter in cancer cells)
Function: malfunction (in normal human fibroblasts with a tight hTERT repression, a pharmacological inhibition of LSD1 leads to a weak hTERT expression, and a robust induction of hTERT mRNA occurs when LSD1 and histone deacetylases are both inhibited. Small interference RNA-mediated depletion of both LSD1 and CoREST, a co-repressor in HDAC-containing complexes, synergistically activate hTERT transcription. In cancer cells, inhibition of LSD1 activity or knocking-down of its expression lead to significant increases in levels of hTERT mRNA and telomerase activity, phenotype, overview); physiological function (LSD1 catalyzes the demethylation of mono- and dimethylated histone H3-K4 and also H3-K9, it exhibits diverse transcriptional activities by mediating chromatin reconfiguration. LSD1 represses hTERT transcription via demethylating H3-K4 in normal and cancerous cells, and together with HDACs, participates in the establishment of a stable repression state of the hTERT gene in normal or differentiated malignant cells. Role for LSD1 in controlling hTERT transcription)
Localisation: nucleus
Source tissue: carcinoma cell; fibroblast; HL-60 cell (during the differentiation of leukemic HL60 cells, the decreased hTERT expression is accompanied by the LSD1 recruitment to the hTERT promoter); leukemia cell; MRC-5 cell
Variants: small interference RNA-mediated depletion of both LSD1
Names used: KDM1A; LSD1; lysine-specific demethylase 1; see also EC 1.14.99.66

Huang, Y.; Greene, E.; Murray Stewart, T.; Goodwin, A.C.; Baylin, S.B.; Woster, P.M.; Casero, R.A. Inhibition of lysine-specific demethylase 1 by polyamine analogues results in reexpression of aberrantly silenced genes (2007), Proc. Natl. Acad. Sci. USA, 104, 8023-8028 .
Organisms: Homo sapiens
Protein: KDM1A (O60341)
Natural substrates and products: [histone H3]-N6,N6-dimethyl-L-lysine 9 + 2-oxoglutarate + O2 -> [histone H3]-N6-methyl-L-lysine 9 + succinate + formaldehyde + CO2; [histone H3]-N6-methyl-L-lysine 9 + 2-oxoglutarate + O2 -> [histone H3]-L-lysine 9 + succinate + formaldehyde + CO2
Substrates and products: the bifunctional enzyme catalyzes the demethylation of H3K4me2/me1 (EC 1.14.99.66) and H3K9me2/me1
Cofactors: FAD (dependent on)
Inhibitors (-): biguanide and bisguanidine polyamine analogues are potent inhibitors of LSD1. These analogues inhibit LSD1 in human colon carcinoma cells and affect a reexpression of multiple, aberrantly silenced genes important in the development of colon cancer, including members of the secreted frizzle-related proteins (SFRPs) and the GATA family of transcription factors. Reexpression is concurrent with increased H3K4me2 and acetyl-H3K9 marks, decreased H3K9me1 and H3K9me2 repressive marks. Inhibition detection via global H3K4me1 and H3K4me2 levels. HCT116 cells are exposed to increasing concentrations of the indicated compound for 48 h,and 00.03 mg of nuclear protein per lane is analyzed for expression of H3K4me1, H3K4me2, and H3K9me2, overview. Exposure to compounds 1c and 2d produces significant increases in both H3K4me1 and H3K4me2, without affecting global H3K9me2 levels. H3K9me1 and H3K9me2 levels actually decrease in the promoters of the reexpressed genes
Function: malfunction (inhibition of LSD1 by polyamine analogues increases activating H3K4me2 and acetyl H3K9 marks and decreases repressive H3K9me1 and H3K9me2 marks at the promoters of reexpressed genes); physiological function (role of LSD1 in the regulation of gene expression, overview)
Localisation: chromatin; nucleus
Source tissue: colon; colonic cancer cell; HCT-116 cell
Variants: LSD1 knockdown by transient siRNA transfection in HCT-116 cells
pH optimum: 8.5 (assay at)
Temperature optimum: 37 °C (assay at)
Cloning: gene KDM1A, recombinant expression of full-length His6-tagged human LSD1 from pET15b bacterial expression vector in Escherichia coli strain BL21(DE3)
Purification: recombinant full-length His6-tagged LSD1 from Escherichia coli strain BL21(DE3) by nickel affinity chromatography and dialysis
Names used: LSD1; lysine-specific demethylase 1; see also EC 1.14.99.66

Upadhyay, A.K.; Rotili, D.; Han, J.W.; Hu, R.; Chang, Y.; Labella, D.; Zhang, X.; Yoon, Y.S.; Mai, A.; Cheng, X. An analog of BIX-01294 selectively inhibits a family of histone H3 lysine 9 Jumonji demethylases (2012), J. Mol. Biol., 416, 319-327 .
Organisms: Homo sapiens
Protein: KDM7A (Q6ZMT4)
Natural substrates and products: [histone H3]-N6,N6-dimethyl-L-lysine27 + 2-oxoglutarate + O2 -> [histone H3]-N6-methyl-L-lysine27 + succinate + formaldehyde + CO2; [histone H3]-N6,N6-dimethyl-L-lysine9 + 2-oxoglutarate + O2 -> [histone H3]-N6-methyl-L-lysine9 + succinate + formaldehyde + CO2
Metals and ions: Ni2+ (required)
Inhibitors (-): 7-[(5-aminopentyl)oxy]-6-methoxy-N2,N2,N4,N4-tetramethylquinazoline-2,4-diamine; 7-[(5-aminopentyl)oxy]-N2-[3-(dimethylamino)propyl]-6-methoxy-N4,N4-dimethylquinazoline-2,4-diamine; 7-[(5-aminopentyl)oxy]-N4-(1-benzylpiperidin-4-yl)-N2-[3-(dimethylamino)propyl]-6-methoxyquinazoline-2,4-diamine; N-(1-benzylpiperidin-4-yl)-6,7-dimethoxy-2-(4-methyl-1,4-diazepan-1-yl)quinazolin-4-amine
Ki: 0.0021 mM for 7-[(5-aminopentyl)oxy]-N2-[3-(dimethylamino)propyl]-6-methoxy-N4,N4-dimethylquinazoline-2,4-diamine (pH and temperature not specified in the publication); 0.0025 mM for 7-[(5-aminopentyl)oxy]-N4-(1-benzylpiperidin-4-yl)-N2-[3-(dimethylamino)propyl]-6-methoxyquinazoline-2,4-diamine (pH and temperature not specified in the publication); 0.0153 mM for N-(1-benzylpiperidin-4-yl)-6,7-dimethoxy-2-(4-methyl-1,4-diazepan-1-yl)quinazolin-4-amine (pH and temperature not specified in the publication)
IC50: 0.0034 mM for 7-[(5-aminopentyl)oxy]-N2-[3-(dimethylamino)propyl]-6-methoxy-N4,N4-dimethylquinazoline-2,4-diamine (pH and temperature not specified in the publication); 0.0037 mM for 7-[(5-aminopentyl)oxy]-N4-(1-benzylpiperidin-4-yl)-N2-[3-(dimethylamino)propyl]-6-methoxyquinazoline-2,4-diamine (pH and temperature not specified in the publication); 0.0165 mM for N-(1-benzylpiperidin-4-yl)-6,7-dimethoxy-2-(4-methyl-1,4-diazepan-1-yl)quinazolin-4-amine (pH and temperature not specified in the publication); 0.019 mM for 7-[(5-aminopentyl)oxy]-6-methoxy-N2,N2,N4,N4-tetramethylquinazoline-2,4-diamine (pH and temperature not specified in the publication)
Crystal structure: in complex with inhibitor E67
Names used: H3K9 Jumonji demethylase; histone H3 lysine 9 Jumonji demethylase; KIAA1718

BRENDA reference 764402
Organisms: Homo sapiens
Protein: KDM3A (Q9Y4C1)
Function: physiological function (histone H3 lysine 9 demethylase enzymes, KDM3A and KDM4B, EC 1.14.11.66, cooperate to regulate ER activity via an autoregulatory loop that facilitates the recruitment of each coactivating enzyme to chromatin. KDM3A primes chromatin for deposition of the ER pioneer factor FOXA1 and recruitment of the ER-transcriptional complex, all prior to ER recruitment. A KDM3A/KDM4B/FOXA1 coregulated gene signature is enriched for proproliferative and ER-target gene sets. Depletion of both KDM3A and KDM4B has a greater inhibitory effect on ER activity and cell growth than knockdown of each individual enzyme)